L-valine biosynthesis in Rhizobium rhizogenes (strain K84 / ATCC BAA-868) (Agrobacterium radiobacter)

Class: Amino-acid biosynthesis

Sub-pathway: L-valine from pyruvate
Step 2 of 4: Ketol-acid reductoisomerase (NADP(+)), gene ilvC (Arad_2866), UniProt B9JGH5, EC 1.1.1.86
  (2R)-2,3-dihydroxy-3-methylbutanoate + NADP(+) = (2S)-2-acetolactate + NADPH + H(+) [RHEA:22068]
  (2R,3R)-2,3-dihydroxy-3-methylpentanoate + NADP(+) = (S)-2-ethyl-2-hydroxy-3-oxobutanoate + NADPH + H(+) [RHEA:13493]
  Cofactors: Mg(2+)
  Evidence for the pathway: by sequence model
Step 3 of 4: Dihydroxy-acid dehydratase, gene ilvD (Arad_2022), UniProt B9JDW2, EC 4.2.1.9
  (2R)-2,3-dihydroxy-3-methylbutanoate => 3-methyl-2-oxobutanoate + H2O [RHEA:24809]
  (2R,3R)-2,3-dihydroxy-3-methylpentanoate => (S)-3-methyl-2-oxopentanoate + H2O [RHEA:27694]
  Cofactors: [2Fe-2S] cluster, Mg(2+)
  Function: Functions in the biosynthesis of branched-chain amino acids. Catalyzes the dehydration of (2R,3R)-2,3-dihydroxy-3-methylpentanoate (2,3-dihydroxy-3-methylvalerate) into 2-oxo-3-methylpentanoate (2-oxo-3-methylvalerate) and of (2R)-2,3-dihydroxy-3-methylbutanoate (2,3-dihydroxyisovalerate) into 2-oxo-3-methylbutanoate (2-oxoisovalerate), the penultimate precursor to L-isoleucine and L-valine, respectively.
  Evidence for the pathway: by sequence model
